HDAC inhibitors target IRS4 to enhance anti-AR therapy in AR-positive triple-negative breast cancer
HDAC inhibitors target IRS4 to enhance anti-AR therapy in AR-positive triple-negative breast cancer. Yang He, et al. Int J Oncol. 2024 Mar;64(3). PMC10807637, F6

HDAC inhibitors target IRS4 to enhance anti-AR therapy in AR-positive triple-negative breast cancer. Proposed working model. The activation of KRAS inhibits the expression of IRS4. The low expression of IRS4 can promote the activation of PI3K/AKT/mTOR signalling to promote tumour proliferation. However, the combination of chidamide and enzalutamide can increase the expression of IRS4, resulting in blockade of the transmission of KRAS signals, and thus inhibit the PI3K/AKT/mTOR signalling pathway. Finally, tumour proliferation can be inhibited through cell cycle arrest. IRS4, insulin receptor substrate 4

Text mining of the figure suggests these Homo sapiens genes: KRAS, IRS4, MTOR, CCND1
